Organism: Saccharomyces cerevisiae S288C
EC: 6.3.4.2
Location: Cytoplasm
General function: Involved in CTP synthase activity
Specific function: Catalyzes the ATP-dependent amination of UTP to CTP with either L-glutamine or ammonia as the source of nitrogen. Plays an important role in the regulation of phospholipid synthesis

Pathways:
Pyrimidine metabolism (PW002469); Pyrimidine metabolism (ec00240)

Metabolites:
L-Glutamine; Ammonia; Adenosine triphosphate; L-Glutamic acid; Cytidine triphosphate; Uridine triphosphate; Ammonium; hydron; water; phosphate; ADP

Gene Ontology:
Function: ligase activity; ligase activity, forming carbon-nitrogen bonds; CTP synthase activity; catalytic activity
Process: nitrogen compound metabolic process; cellular nitrogen compound metabolic process; nucleobase, nucleoside, nucleotide and nucleic acid metabolic process; nucleobase, nucleoside and nucleotide metabolic process; nucleoside phosphate metabolic process; nucleotide metabolic process; pyrimidine nucleotide metabolic process; pyrimidine nucleotide biosynthetic process; metabolic process

References:
PMID 8121398, PMID 8641269, PMID 7559626, PMID 9668079, PMID 14562095, PMID 14562106

Protein: CTP synthase 2 (URA8, YJR103W, UniProt P38627); also called CTP synthetase 2, UTP--ammonia ligase 2